Organism: Homo sapiens

Complexes listed under this subunit:
- Ng2-Grip1-Glur2 complex: GRIA2, GRIA3, GRIA4, [this subunit], GRIP1 [Compleat; PMID 12458226]

Subunit: CSPG4